EC 3.1.2.30: (3S)-malyl-CoA thioesterase (BRENDA)
BRENDA pathways: methylaspartate cycle
MetaCyc pathways: methylaspartate cycle

Erb, T.J.; Frerichs-Revermann, L.; Fuchs, G.; Alber, B.E. The apparent malate synthase activity of Rhodobacter sphaeroides is due to two paralogous enzymes, (3S)-Malyl-coenzyme A (CoA)/{beta}-methylmalyl-CoA lyase and (3S)-Malyl-CoA thioesterase (2010), J. Bacteriol., 192, 1249-1258.
Organisms: Cereibacter sphaeroides, Cereibacter sphaeroides DSM 158
Protein: mcl2 (D3JV05) [Cereibacter sphaeroides, Cereibacter sphaeroides DSM 158]
Natural substrates and products: (S)-malyl-CoA + H2O -> (S)-malate + CoA (the enzyme is involved in the ethylmalonyl-CoA pathway for acetyl-CoA assimilation) [Cereibacter sphaeroides, Cereibacter sphaeroides DSM 158]
Substrates and products: (S)-malyl-CoA + H2O -> (S)-malate + CoA ((S)-malyl-CoA i.e. (3S)-3-carboxy-3-hydroxypropanoyl-CoA, the enzyme has no activity with (2R,3S)-2-methylmalyl-CoA (cf. EC 4.1.3.24, malyl-CoA lyase) or other CoA esters) [Cereibacter sphaeroides, Cereibacter sphaeroides DSM 158]
Metals and ions: Mg2+ (10 mM, stimulated by Mg2+ or Mn2+) [Cereibacter sphaeroides]; Mn2+ (10 mM, stimulated by Mg2+ or Mn2+) [Cereibacter sphaeroides]
Inhibitors (-): EDTA (reversible inhibition) [Cereibacter sphaeroides]
KM: 0.09 mM for (S)-malyl-CoA (pH 7.5, 30°C, in the presence of divalent cations (Mg2+ or Mn2+)) [Cereibacter sphaeroides]
kcat: 110 s-1 for (S)-malyl-CoA (pH 7.5, 30°C) [Cereibacter sphaeroides]
kcat/KM: 1200 mM-1 s-1 for (S)-malyl-CoA (pH 7.5, 30°C) [Cereibacter sphaeroides]
Specific activity: 200 µmol/min/mg (thioester cleavage, pH 7.5, 30°C) [Cereibacter sphaeroides]
Function: physiological function (the enzyme is involved in the ethylmalonyl-CoA pathway for acetyl-CoA assimilation) [Cereibacter sphaeroides]
Subunits: 2 * or 3 * x * 33400, calculated from sequence [Cereibacter sphaeroides]
Molecular weight: 33400 Da (2 * or 3 * x * 33400, calculated from sequence) [Cereibacter sphaeroides]; 80000 Da (gel filtration) [Cereibacter sphaeroides]
pH optimum: 7.5 (assay at) [Cereibacter sphaeroides]
Temperature optimum: 30 °C (assay at) [Cereibacter sphaeroides]
Cloning: expression in Escherichia coli [Cereibacter sphaeroides]
Purification: recombinant His-tagged proteins [Cereibacter sphaeroides]
Names used: Mcl2 [Cereibacter sphaeroides]